TMCO1 (Homo sapiens): relations recorded in Comparative Toxicogenomics Database
Gene-to-gene relations here were derived automatically, often by joining two papers through a shared chemical. They need not mean that one gene acts on the other.

TMCO1 is affected by 4,4'-sulfonyldiphenol [PMID 34186270]; Bisphenol B [PMID 34186270]; CGP 52608 [PMID 28238834]; FR900359 [PMID 37730182]; atrazine [PMID 22378314]; carbamazepine [PMID 25979313]; chloropicrin [PMID 26352163]; dicrotophos [PMID 28302478]; doxorubicin [PMID 29803840]; hydralazine [PMID 17183730]; rotenone [PMID 33512557]; valproic acid [PMID 17183730, 23179753, 25979313].
TMCO1 is in a complex with RORA.